Rovafovir etalafenamide (USAN)
KEGG drug D11721

Properties:
  Formula: C21H24FN6O6P
  Exact mass: 506.1479
  Mol weight: 506.42

Efficacy:
  Antiviral, Reverse transcriptase inhibitor

Targets:
  HIV-1 reverse transcriptase

Pathways of the targets:
  Viral genome structure (ko03230)
  Viral replication (ko03240)
  Viral life cycle - HIV-1 (ko03250)

Classification:
  Antimicrobials > Antivirals > Genome replication inhibitor > HIV reverse transcriptase inhibitor

Comment:
  Treatment of HIV infection
  Chemical structure group: DG03090

Cross-references:
  CAS: 912809-27-9
  PubChem: 405226587
